# 1-hydroxy-2-isopentenylcarotenoid 3,4-desaturase
EC 1.3.99.37
Class: Oxidoreductases > Acting on the CH-CH group of donors > With unknown physiological acceptors
Systematic name: dihydroisopentenyldehydrorhodopin:acceptor 3,4-oxidoreductase
Also called: crtD (gene name)

Reaction:
* (1) dihydroisopentenyldehydrorhodopin + acceptor = isopentenyldehydrorhodopin + reduced acceptor
* (2) dihydrobisanhydrobacterioruberin + acceptor = bisanhydrobacterioruberin + reduced acceptor

Reactions in KEGG:
* Dihydroisopentenyldehydrorhodopin + Acceptor <=> Isopentenyldehydrorhodopin + Reduced acceptor (R12708)
* Dihydrobisanhydrobacterioruberin + Acceptor <=> Bisanhydrobacterioruberin + Reduced acceptor (R12709)

Substrates:
* dihydroisopentenyldehydrorhodopin; acceptor; dihydrobisanhydrobacterioruberin

Products:
* isopentenyldehydrorhodopin; reduced acceptor; bisanhydrobacterioruberin

Pathways:
* Carotenoid biosynthesis (map00906)
* Metabolic pathways (map01100)
* Biosynthesis of secondary metabolites (map01110)

Comment:
* The enzyme, isolated from the archaeon Haloarcula japonica, is involved in the biosynthesis of the C50 carotenoid bacterioruberin. In this pathway it catalyses the desaturation of the C-3,4 double bond in dihydroisopentenyldehydrorhodopin and the desaturation of the C-3',4' double bond in dihydrobisanhydrobacterioruberin.

Orthologs:
* 1-hydroxy-2-isopentenylcarotenoid 3,4-desaturase (crtD, K20611)

History:
* EC 1.3.99.37 created 2015

References:
* Yang Y et al. Complete biosynthetic pathway of the C50 carotenoid bacterioruberin from lycopene in the extremely halophilic archaeon Haloarcula japonica. J Bacteriol 197:1614-23 (2015) PMID:25712483
